A compound

Properties
* Formula: C25H27NO
* Exact mass: 357.2093
* Mol weight: 357.49

Reactions
* Tamoxifen <=> this compound (R08268, EC 1.14.14.-)
* this compound + NADPH + Oxygen + H+ <=> Endoxifen + NADP+ + H2O (R08270, EC 1.14.14.1)
* this compound <=> N,N-Didesmethyltamoxifen (R08272, EC 1.14.14.-)
* this compound + NADPH + H+ + Oxygen <=> alpha-Hydroxy-N-desmethyltamoxifen + H2O + NADP+ (R08274, EC 1.14.14.-)

Pathways
* Drug metabolism - cytochrome P450 (map00982)

This compound is N-Desmethyltamoxifen.
KEGG compound C16546

Cross-references
* CAS: 31750-48-8
* PubChem: 51090875
* ChEBI: 80554
* PDB-CCD: QBN[PDBj]
* NIKKAJI: J90.393K
